Signal-transduction events in necroptosis
Necroptosis in cardiovascular disease - a new therapeutic target. Kartik Gupta, et al. J Mol Cell Cardiol. ;118:26-35. PMC5940532, F2

Signal-transduction events in necroptosis. A) The necroptosis pathway may be categorized into the triggers, initiators and effectors of necroptosis. The initiator molecules involve cytokines like TNFα, IFNγ or viral nucleic acids which via their cognate receptors activate the initiator molecules. These initiators converge on activating RIP3, for instance via phosphorylation. Activated RIP3 is currently known to function via at least three downstream effectors-- MLKL PGAM5 and CaMKII, which are the effector molecules leading to necrosis. Protein phosphatase ppm1b is found to de-phosphorylate RIP3 and prevent necroptosis. Ⓟ denotes phosphorylation. B) The complexes involved in cell-death are depicted. Depending on the cell-type and cellular-context, TNFα may promote formation of a pro-survival complex (complex I), a pro-apoptotic complex (complex IIa) or depending on the inhibition of caspase 8 and presence of RIP3, a pro-necroptotic complex (complex IIb). The components of the pro-necroptosis complex II are depicted.PKR: Protein Kinase R; TRIF: TIR-domain-containing adapter-inducing interferon-β, MLKL: Mixed Lineage Kinase domain Like pseudokinase; CaMKII: Ca2+/calmodulin-dependent protein kinase II; ppm1b: Protein Phosphatase, Mg2+/Mn2+ Dependent 1B; mPTP: mitochondrial Permeability Transition Pore complex; PGAM5: Phosphoglycerate Mutase Family Member 5

Possible Homo sapiens genes, matched automatically to the figure's text: PPM1B, MLKL, IFNG, PGAM5, TLR3
